WDR36: innate immunity interactions
Curated in InnateDB. Organism: Homo sapiens.

WDR36 physically associates with G3BP1 (physical association). anti tag coimmunoprecipitation, epithelial cell, embryonic kidney cell line, PMID 19615732
WDR36 physically associates with G3BP2 (physical association). anti tag coimmunoprecipitation, epithelial cell, embryonic kidney cell line, PMID 19615732
WDR36 physically associates with USP36 (physical association). anti tag coimmunoprecipitation, epithelial cell, embryonic kidney cell line, PMID 19615732